# Ubiquitin-conjugating enzyme E2 W (gene UBE2W, UniProt Q96B02, HMDBP09293, locus 8q21.11); also called SubName: Ubiquitin-conjugating enzyme E2W (Putative), isoform CRA_c, Ubiquitin carrier protein W, Ubiquitin-conjugating enzyme 16, Ubiquitin-protein ligase W, UBC-16

Organism: Homo sapiens
Type: enzyme
EC: 2.3.2.23, 2.3.2.25
General function: Involved in acid-amino acid ligase activity
Specific function: Accepts ubiquitin from the E1 complex and catalyzes its covalent attachment to other proteins. Catalyzes monoubiquitination. Involved in degradation of misfolded chaperone substrates by mediating monoubiquitination of STUB1/CHIP, leading to recruitment of ATXN3 to monoubiquitinated STUB1/CHIP, and restriction of the length of ubiquitin chain attached to STUB1/CHIP substrates by ATXN3. After UV irradiation, but not after mitomycin-C (MMC) treatment, acts as a specific E2 ubiquitin-conjugating enzyme for the Fanconi anemia complex by associating with E3 ubiquitin-protein ligase FANCL and catalyzing monoubiquitination of FANCD2, a key step in the DNA damage pathway. In vitro catalyzes 'Lys-11'-linked polyubiquitination.
Domains: UQ_con (PF00179)

## Reactions
Adenosine triphosphate + ubiquitin + protein lysine = Adenosine monophosphate + Pyrophosphate + protein N-ubiquityllysine (experimental data)

## Associated metabolites
Adenosine monophosphate; Pyrophosphate; Adenosine triphosphate; Phosphate

## Pathways
protein ubiquitination; Ubiquitin mediated proteolysis (map04120)

## Gene Ontology
Biological process: misfolded or incompletely synthesized protein catabolic process; cellular response to misfolded protein; protein monoubiquitination; protein K11-linked ubiquitination; proteasomal ubiquitin-dependent protein catabolic process; DNA repair
Cellular component: nucleus
Function: small conjugating protein ligase activity; acid-amino acid ligase activity; ligase activity, forming carbon-nitrogen bonds; catalytic activity; ligase activity
Molecular function: ATP binding; ubiquitin-protein ligase activity
Process: macromolecule modification; protein modification process; post-translational protein modification; macromolecule metabolic process; regulation of protein metabolic process; regulation of macromolecule metabolic process; metabolic process; regulation of metabolic process; regulation of biological process; biological regulation